3'-AMP (cpd00988) in ModelSEED biochemistry

formula C10H12N5O7P, charge -2, mass 346.0; SMILES Nc1ncnc2c1ncn2[C@@H]1O[C@H](CO)[C@@H](OP(=O)([O-])[O-])[C@H]1O; InChIKey LNQVTSROQXJCDD-KQYNXXCUSA-L

Synonyms: 3'-Adenosine monophosphate; 3'-Adenylic acid; 3'-O-phosphonatoadenosine; 3'-adenosine monophosphate; 3'-adenylate; 3'-adenylic acid; AMP 3'-phosphate; Adenosine 3'-phosphate

KEGG C01367; MetaCyc CPD-3706; ChEBI 60880; BiGG 3amp

Formed in:
- H2O + 2',3'-Cyclic AMP => H+ + 3'-AMP (rxn02521, EC 3.1.4.16)
- H+ [outside] + 3'-AMP [outside] <=> H+ [inside] + 3'-AMP [inside] (rxn05476)
- 3'-AMP [inside] <=> 3'-AMP [outside] (rxn07973)
- H2O + Poly-A-Tails <=> 3'-AMP (rxn17846, EC 3.1.27.8)
- H2O + Poly-A-Tails <=> 2 3'-AMP (rxn44012, EC 3.1.27.8)
Consumed in:
- H2O + 3'-AMP <=> Phosphate + Adenosine (rxn01139, EC 3.1.3.6)